# integrin
Organism: Homo sapiens
Source: Integrins, functional category of intercellular communication
Parent category: matrix adhesion

Members (25):
ITGA1, ITGA10, ITGA11, ITGA2, ITGA2B, ITGA3, ITGA5, ITGA6, ITGA7, ITGA8, ITGA9, ITGAD, ITGAE, ITGAL, ITGAM, ITGAV, ITGAX, ITGB1, ITGB2, ITGB3, ITGB4, ITGB5, ITGB6, ITGB7, ITGB8